Quinine
organism not stated, Comparative Toxicogenomics Database, MeSH D011803

Quinine results in decreased expression of:
- CYP2D1 (PMID 15890479)

Effects on cell and tissue processes:
- Quinine results in increased regulation of cell size, in Hepatocytes, Cells, Cultured (PMID 1554362)
